A pathway in Mus musculus.


Also drawn, without a connecting line: Cckbr:Cckar complex; Oprd1:Oprm1:Oprk1:Oprl1 complex; Ednrb:Ednra complex; Galr3:Galr2:Galr1 complex; Nmbr:Grpr:Brs3 complex; Mc2r:Mc4r:Mc1r:Mc5r:Mc3r complex; Ntsr2:Ntsr1 complex; Npy1r:Ppyr1 (Npy4r):Npy2r:Npy6r:Npy5r complex; Sstr5:Sstr1:Sstr2:Sstr4:Sstr3 complex; Ccr8:Ccr1l1:Ccr4:Cxcr3:Blr1 (Cxcr5):Ccr9:Ccr1:Cxcr6:Cx3cr1:Cxcr4:Ccr5:Gpr2 (Ccr10):Ccr3:Ccr6:Ccr7:Ccr2 complex; Avpr1b:Avpr2:Oxtr:Avpr1a complex; Bdkrb1:Bdkrb2 complex; Agtr2:Agtr1b:Agtr1 (Agtr1a) complex; Tshr:Fshr:Lhcgr complex; C3ar1:C5r1 (C5ar1):Il8rb (Cxcr2):Fprl1 (Fpr3):Fpr1 complex; Tacr1:Tacr2:Tacr3 complex; Trhr:Ghsr:Gnrhr complex

Members (70): Cckbr, Tshr, Tacr1, Ccr8, Ccr1l1, Npy1r, Avpr1b, Bdkrb1, Sstr5, Avpr2, Mc2r, Npy4r, C3ar1, Fshr, Npy2r, Lhcgr, Oxtr, Ccr4, Cxcr3, Cxcr5, Ccr9, Ednrb, Ccr1, Oprd1, Mc4r, Galr3, Npy6r, Sstr1, Mc1r, C5ar1, Agtr2, Oprm1, Sstr2, Oprk1, Tacr2, Galr2, Trhr, Ntsr2, Cxcr6, Nmbr, Sstr4, Grpr, Avpr1a, Cxcr2, Cx3cr1, Mc5r, Ghsr, Mc3r, Ednra, Bdkrb2, Cxcr4, Fpr3, Ccr5, Ccr10, Oprl1, Ccr3, Galr1, Ccr6, Agtr1b, Agtr1a, Npy5r, Cckar, Ntsr1, Ccr7, Brs3, Fpr1, Ccr2, Tacr3, Gnrhr, Sstr3

This is the pathway: GPCRs, peptide
Organism: Mus musculus. WikiPathways WP234.
Classified as: G protein mediated signaling pathway

Overview of G protein-coupled receptor, with annotation if they are Gs, Gq, or Gi coupled.

Diagram labels: Chemokine Receptors; Bombesin Receptors; Angiotensin Receptors; Bradykinin Receptors; Cholecystokinin/; Glycoprotein Hormone; Endothelin Receptors; Galanin Receptors; Chemotactic Receptors; Gastrin Receptors; Receptors; Melanocortins; Releasing Hormone; Neurotensin Receptors; Neuropeptide Y Receptors; Opioid Receptors; Vasopressin and; Tachykinin Receptors; Somatostatin Receptors; Oxytocin; Gs Coupled; Gq Coupled; Gi Coupled